MNXR122513: aminomuconate-semialdehyde dehydrogenase

Reaction: NADH + 2 H(+) + (2Z,4Z)-2-amino-5-chlorohexa-2,4-dienedioate = (2Z,4Z)-2-amino-5-chloro-6-oxohexa-2,4-dienoate + NAD(+) + H2O
Mass and charge balanced.
Compounds:
- NADH (MNXM10; chebi:57945), C21H27N7O14P2, charge -2, SMILES NC(=O)C1=CN([C@@H]2O[C@H](COP(=O)([O-])OP(=O)([O-])OC[C@H]3O[C@@H](N4C=NC5=C4N=CN=C5N)[C@H](O)[C@@H]3O)[C@@H](O)[C@H]2O)C=CC1
- H(+) (MNXM1; mnx:PROTON), H, charge 1, SMILES [H+]
- (2Z,4Z)-2-amino-5-chlorohexa-2,4-dienedioate (MNXM818372; metacycM:CPD-19779), C6H4ClNO4, charge -2, SMILES N/C(=C\C=C(/Cl)C(=O)[O-])C(=O)[O-]
- (2Z,4Z)-2-amino-5-chloro-6-oxohexa-2,4-dienoate (MNXM818371; metacycM:CPD-19778), C6H5ClNO3, charge -1, SMILES N/C(=C\C=C(/Cl)C=O)C(=O)[O-]
- NAD(+) (MNXM8; chebi:57540), C21H26N7O14P2, charge -1, SMILES NC(=O)C1=CC=C[N+]([C@@H]2O[C@H](COP(=O)([O-])OP(=O)([O-])OC[C@H]3O[C@@H](N4C=NC5=C4N=CN=C5N)[C@H](O)[C@@H]3O)[C@@H](O)[C@H]2O)=C1
- H2O (WATER; mnx:WATER), H2O, charge 0, SMILES [H]O[H]
EC numbers: 1.2.1.32 (aminomuconate-semialdehyde dehydrogenase)

The same reaction in each source database:
- MetaCyc RXN-8837: (2Z,4Z)-2-amino-5-chloro-6-oxohexa-2,4-dienoate + NAD+ + H2O => (2Z,4Z)-2-amino-5-chlorohexa-2,4-dienedioate + NADH + 2 H+
- ModelSEED rxn42792: H2O + NAD + (2Z,4Z)-2-amino-5-chloro-6-oxohexa-2,4-dienoate = NADH + 2 H+ + (2Z,4Z)-2-amino-5-chlorohexa-2,4-dienedioate
